CLE10
Organism: Arabidopsis thaliana
Protein name: CLAVATA3/ESR (CLE)-related protein 10

Receptors in cell-cell communication lists:
AT2G23950: listed by PlantPhoneDB; from literature
CLV2 (Receptor-like protein CLAVATA2): listed by PlantPhoneDB; from STRING; from literature
CRN (Inactive leucine-rich repeat receptor-like protein kinase CORYNE): listed by PlantPhoneDB; from STRING; from literature